Organism: Aliivibrio fischeri (strain MJ11) (Vibrio fischeri)

Sub-pathway: pyridoxine 5'-phosphate from D-erythrose 4-phosphate
Step 1 of 5: D-erythrose-4-phosphate dehydrogenase, gene epd (VFMJ11_0441), UniProt B5F9T4, EC 1.2.1.72
  D-erythrose 4-phosphate + NAD(+) + H2O = 4-phospho-D-erythronate + NADH + 2 H(+) [RHEA:12056]
  Location: Cytoplasm
  Evidence for the pathway: by sequence model
Step 2 of 5: Erythronate-4-phosphate dehydrogenase, gene pdxB (VFMJ11_1825), UniProt B5FFP0, EC 1.1.1.290
  4-phospho-D-erythronate + NAD(+) = (R)-3-hydroxy-2-oxo-4-phosphooxybutanoate + NADH + H(+) [RHEA:18829]
  Location: Cytoplasm
  Evidence for the pathway: by sequence model
Step 3 of 5: Phosphoserine aminotransferase, gene serC (VFMJ11_0937), UniProt B5FCJ8, EC 2.6.1.52
  O-phospho-L-serine + 2-oxoglutarate = 3-phosphooxypyruvate + L-glutamate [RHEA:14329]
  4-(phosphooxy)-L-threonine + 2-oxoglutarate = (R)-3-hydroxy-2-oxo-4-phosphooxybutanoate + L-glutamate [RHEA:16573]
  Cofactors: pyridoxal 5'-phosphate
  Location: Cytoplasm
  Function: Catalyzes the reversible conversion of 3-phosphohydroxypyruvate to phosphoserine and of 3-hydroxy-2-oxo-4-phosphonooxybutanoate to phosphohydroxythreonine.
  Evidence for the pathway: by sequence model

Pathway: pyridoxine 5'-phosphate biosynthesis (cofactor biosynthesis) in Aliivibrio fischeri (strain MJ11) (Vibrio fischeri).
